Type: protein
Organism: Homo sapiens

Curated causal relations that act on it:
- CHM (Rab proteins geranylgeranyltransferase component A 1) down-regulates the activity of [this protein] by binding.
  Evidence (PMID 18532927; Homo sapiens): Prenylation (or geranylgeranylation) of Rab GTPases is catalysed by RGGT (Rab geranylgeranyl transferase) and requires REP (Rab escort protein). In the classical pathway, REP associates first with unprenylated Rab, which is then prenylated by RGGT. In the alternative pathway, REP associates first with RGGT; this complex then binds and prenylates Rab proteins.

Regulated entity: RABGGTB
Identifier: P53611
Protein name: Geranylgeranyl transferase type-2 subunit beta